# AMB-FUBINACA
KEGG compound C22800
Also called: Methyl (2S)-2-[1-(4-fluorobenzyl)-1H-indazole-3-carboxamido]-3-methylbutanoate; FUB-AMB; MMB-FUBINACA

[Properties]
  Formula: C21H22FN3O3
  Exact mass: 383.1645
  Mol weight: 383.42

[Classification]
  Narcotics and psychotropics in Japan [br08308.html] > Narcotics by Cabinet Order Article 1 (163 substances)

[Cross-references]
  CAS: 1971007-92-7
  PubChem: 497620155
